Organism: Escherichia coli K-12 MG1655
EC: 3.5.99.10
General function: Translation, ribosomal structure and biogenesis
Specific function: May have a phosphotransferase activity

Metabolites
2-Ketobutyric acid; Ammonia; Iminobutyrate; Water

References
PMID 9278503, PMID 7610040, PMID 10493123, PMID 16738553, PMID 9298646, PMID 10595546

Protein: UPF0076 protein yjgF (yjgF, b4243, UniProt P0AF93)